CX546
Type: synthetic organic

Targets:
GluA1 [GRIA1] (allosteric modulator, positive, non-selective; human)
GluA2 [GRIA2] (allosteric modulator, positive, non-selective; human)
GluA3 [GRIA3] (allosteric modulator, positive, non-selective; human)
GluA4 [GRIA4] (allosteric modulator, positive, non-selective; human)